Reaction: 12alpha-Hydroxy-3-oxo-5beta-cholanate + NADPH = NADP(+) + deoxycholate
Not balanced or not checked.

The same reaction in each source database:
- SABIO-RK: NADP+ + 3alpha,12alpha-Dihydroxy-5beta-cholanate = H+ + NADPH + 12alpha-Hydroxy-3-oxo-5beta-cholanate

Names: 3alpha-hydroxysteroid 3-dehydrogenase (Si-specific); 3alpha-hydroxycholanate dehydrogenase (NAD(+))
EC numbers: 1.1.1.50 (3alpha-hydroxysteroid 3-dehydrogenase (Si-specific)); 1.1.1.52 (3alpha-hydroxycholanate dehydrogenase (NAD(+)))
Source identifiers: SABIO-RK 9930
MetaNetX MNXR134121
